Type: protein
Organism: Homo sapiens

Targets:
1. [this protein] is a component of CPC (complex). PMID 23175282
2. [this protein] up-regulates ATM by phosphorylation at Ser1403. PMID 22099307
3. [this protein] up-regulates [this protein] by phosphorylation at Thr232. PMID 14722118
4. [this protein] up-regulates the activity of BUB1 by phosphorylation. PMID 34861183
5. [this protein] up-regulates the activity of CASP2 by phosphorylation at Ser384. PMID 32811973
6. [this protein] up-regulates the activity of CDCA8 by phosphorylation at Ser275. PMID 17483322
7. [this protein] up-regulates CHMP4C by phosphorylation at Ser214, Ser215, Ser210. PMID 22724069, PMID 22422861
8. [this protein] up-regulates CKAP2 by phosphorylation at Ser628. PMID 20458174
9. [this protein] up-regulates DIAPH2 by phosphorylation at Ser196. PMID 21397845
10. [this protein] stabilizes H1-4 by phosphorylation at Ser27. PMID 21511733
11. [this protein] up-regulates the activity of H3-3A by phosphorylation at Ser11. PMID 14583461, PMID 12588998, PMID 10464286
12. [this protein] up-regulates the activity of H3C1 by phosphorylation at Ser11. PMID 12588998, PMID 14583461
13. [this protein] up-regulates the activity of HASPIN by phosphorylation at Ser108, Ser143, Ser93. PMID 21658950
14. [this protein] up-regulates Histone H3 (protein family) by phosphorylation. PMID 10464286
15. [this protein] up-regulates INCENP by phosphorylation at Thr892, Ser894, Ser893. PMID 12925766
16. [this protein] up-regulates KIF2C by phosphorylation at Ser95. PMID 17567953
17. [this protein] up-regulates the activity of KIF4A by phosphorylation at Thr799. PMID 28992084
18. [this protein] up-regulates the activity of MAPRE2 by phosphorylation. PMID 27030108
19. [this protein] up-regulates MAPRE3 by phosphorylation at Ser176. PMID 23712260
20. [this protein] stabilizes MYC by phosphorylation at Ser67. PMID 32049046
21. [this protein] up-regulates NINL by phosphorylation at Ser185, Ser585, Ser448. PMID 20864540
22. [this protein] up-regulates PLEKHG6 by phosphorylation at Thr544. PMID 24482237
23. [this protein] up-regulates the activity of PLK1 by phosphorylation at Thr210. PMID 26206521
24. [this protein] up-regulates the activity of RACGAP1 by phosphorylation at Thr186, Ser144, Thr145, Ser387, Ser187, Ser185. PMID 14744859, PMID 12689593
25. [this protein] up-regulates the activity of RPRD1B by phosphorylation at Ser145. PMID 30518842
26. [this protein] up-regulates the activity of SHCBP1 by phosphorylation at Ser634. PMID 23704356
27. [this protein] up-regulates the activity of SKA1 by phosphorylation. PMID 22371557
28. [this protein] up-regulates the activity of SKA3 by phosphorylation at Ser159. PMID 22371557
29. [this protein] up-regulates the activity of TERF1 by phosphorylation at Ser404. PMID 29040668
30. [this protein] up-regulates the activity of TP53BP1 by phosphorylation at Ser1342. PMID 28415769
31. [this protein] up-regulates YY1 by phosphorylation at Ser184, Ser180. PMID 23226345
32. [this protein] up-regulates the activity of ZWINT by phosphorylation at Ser250, Ser262, Thr251. PMID 21775627
33. [this protein] down-regulates the activity of ARHGEF2 by phosphorylation at Ser960. PMID 17488622
34. [this protein] down-regulates BIRC5 by phosphorylation at Thr117. PMID 17457057
35. [this protein] down-regulates the activity of CDC20 by phosphorylation. PMID 28434146
36. [this protein] down-regulates the activity of CDCA2 by phosphorylation at Ser542, Ser981, Ser977, Ser893. PMID 32938714, PMID 23746640
37. [this protein] down-regulates the activity of CDCA5 by phosphorylation at Ser83, Thr151, Ser139, Ser164, Ser33, Ser126. PMID 23901111
38. [this protein] down-regulates the activity of CIT by phosphorylation. PMID 27009191
39. [this protein] down-regulates DES by phosphorylation at Ser60, Thr17, Ser12. PMID 12686604
40. [this protein] down-regulates DSN1 by phosphorylation at Ser109, Ser100. PMID 20471944
41. [this protein] down-regulates the activity of GFAP by phosphorylation at Ser38, Thr7, Ser13. PMID 12686604
42. [this protein] down-regulates the activity of H3C1 by phosphorylation at Ser29. PMID 21282660, PMID 11856369
43. [this protein] down-regulates HDAC4 by phosphorylation at Ser265. PMID 22865920
44. [this protein] down-regulates HDAC5 by phosphorylation at Ser278. PMID 22865920
45. [this protein] down-regulates HDAC9 by phosphorylation at Ser239. PMID 22865920
46. [this protein] down-regulates the activity of KIF20A by phosphorylation at Ser878. PMID 27939310
47. [this protein] down-regulates the quantity of KIF23 by phosphorylation. PMID 25512391
48. [this protein] down-regulates KIF2C by phosphorylation at Ser111, Ser192. PMID 17567953
49. [this protein] down-regulates KNL1 by phosphorylation at Ser24, Ser60. PMID 20471944
50. [this protein] down-regulates NDC80 by phosphorylation at Ser44, Ser5, Ser15. PMID 20471944
51. [this protein] down-regulates NSUN2 by phosphorylation at Ser139. PMID 17215513
52. [this protein] down-regulates the activity of POU5F1 by phosphorylation. PMID 26880562
53. [this protein] down-regulates RASSF1 by phosphorylation at Ser207. PMID 19276349
54. [this protein] down-regulates the activity of SSU72 by phosphorylation at Ser19. PMID 24149858
55. [this protein] destabilizes SSU72 by phosphorylation at Ser19. PMID 24149858
56. [this protein] down-regulates TP53 by phosphorylation at Thr284, Ser269, Ser183, Thr211, Ser215. PMID 20959462, PMID 22611192
57. [this protein] down-regulates VIM by phosphorylation at Ser73. PMID 12458200
58. [this protein] acts, with unknown effect, on CENPA by phosphorylation at Ser7. PMID 11756469
59. [this protein] acts, with unknown effect, on MYBBP1A by phosphorylation at Ser1303. PMID 20177074
60. [this protein] acts, with unknown effect, on WWC1 by phosphorylation at Ser539. PMID 21878642

Regulator: AURKB
Identifier: Q96GD4
Protein name: Aurora kinase B